Organism: Homo sapiens
Source: HGNC, functional category of intercellular communication
Parent category: ligand

Members (3):
TGFB1, TGFB2, TGFB3

Category: transforming growth factor beta